Regulon: HmgQ regulon
Species: Azotobacter vinelandii AvOP
Database: RegPrecise 3
Biological process: Tyrosine degradation
Effector: 4-hydroxyphenylpyruvate
Regulator family: LysR
Regulator locus tag: Avin_50160
Regulog: HmgQ - Pseudomonadaceae
Regulator type: Transcription factor
Regulation mode: activator
Size: 5 genes in 2 operons
Method: comparative genomics reconstruction; positions are relative to the first gene's start codon

Regulated operons:
- hmgQ. Site: ATCTAAAAAATAGAT at -38 (score 5.3). Genes: hmgQ (Avin_50160): Tyrosine degradation transcriptional regulator, LysR family.
- hpd-gloA-hmgC-hmgB. Site: ATCTATTTTTTAGAT at -126 (score 6). Genes: hpd (Avin_50170): 4-hydroxyphenylpyruvate dioxygenase (EC 1.13.11.27); gloA (Avin_50180): Predicted homogentisate dioxygenase, GloA family; hmgC (Avin_50190): Fumarylacetoacetase (EC 3.7.1.2); hmgB (Avin_50200): Maleylacetoacetate isomerase (EC 5.2.1.2).
